Text mining of the figure suggests these Homo sapiens genes: KLF4, IDE, INSR, IRS2, ABCG1, SP1, HNRNPK

Caption: Schematic showing the proposed mechanism of action and regulation of HNRNPK/miR-7. Upon insulin signaling or LXR activation, induced SREBP1c can form a transcriptional complex with Sp1 and NFY and binds to sterol regulatory elements (SREs) in the promoter region of HNRNPK, leading to its transcriptional activation. miR-7-1, encoded in intron 16 of the human HNRNPK gene, is cotranscribed with the host gene and targets a number of insulin signaling and LXR pathway components, regulating its own expression in a negative-feedback loop. By affecting both LXR and insulin signaling genes, altered levels of miR-7 during states of metabolic dysregulation could ameliorate neuroprotective actions of insulin and LXR in the brain, thus representing a possible molecular link between insulin resistance and AD at the posttranscriptional level.
Paper: MicroRNA 7 Impairs Insulin Signaling and Regulates Aβ Levels through Posttranscriptional Regulation of the Insulin Receptor Substrate 2, Insulin Receptor, Insulin-Degrading Enzyme, and Liver X Receptor Pathway. Mario Fernández-de Frutos, et al. Mol Cell Biol. 2019 Nov 15;39(22):e00170-19. PMC6817752, F11
Pathway figure: Schematic showing the proposed mechanism of action and regulation of HNRNPK/miR-7
